enabled by rpl13 Drer
GO-CAM causal activity model. Organism: Danio rerio.
Gene products: rpl13

Activities:
1. activity of rpl13 [PMID 32916022]
   is causally upstream of or within embryonic cranial skeleton morphogenesis [PMID 32916022]